Organism: Saccharomyces cerevisiae S288C
Source: YHTP2008, clusters from affinity purification and mass spectrometry

Subunits:
1. FLC2
2. PDR5
3. TCB3

Complex: High-throughput cluster 158